MNXR101926: NADH dehydrogenase 2 (plastoquinone-9) (periplasm)

Reaction: NADH [side 1] + Plastoquinone [side 2] = Plastoquinol [side 2] + NAD(+) [side 1]
Not balanced or not checked. Transport between compartments.
Compounds:
- NADH (MNXM10; chebi:57945), C21H27N7O14P2, charge -2, SMILES NC(=O)C1=CN([C@@H]2O[C@H](COP(=O)([O-])OP(=O)([O-])OC[C@H]3O[C@@H](N4C=NC5=C4N=CN=C5N)[C@H](O)[C@@H]3O)[C@@H](O)[C@H]2O)C=CC1
- Plastoquinone (MNXM145596; biggM:pq)
- Plastoquinol (MNXM145595; biggM:pqh2)
- NAD(+) (MNXM8; chebi:57540), C21H26N7O14P2, charge -1, SMILES NC(=O)C1=CC=C[N+]([C@@H]2O[C@H](COP(=O)([O-])OP(=O)([O-])OC[C@H]3O[C@@H](N4C=NC5=C4N=CN=C5N)[C@H](O)[C@@H]3O)[C@@H](O)[C@H]2O)=C1

The same reaction in each source database:
- BiGG NDH2_1p (NADH dehydrogenase 2 (plastoquinone-9) (periplasm)): Nicotinamide adenine dinucleotide [cytosol] + Plastoquinol [y] = H+ [cytosol] + Nicotinamide adenine dinucleotide - reduced [cytosol] + Plastoquinone [y]
- BiGG NDH2_syn (NADH dehydrogenase 2 (plastoquinone-8) (tilacoide)): Nicotinamide adenine dinucleotide [cytosol] + Plastoquinol [u] = H+ [cytosol] + Nicotinamide adenine dinucleotide - reduced [cytosol] + Plastoquinone [u]
- BiGG NDHPQR_h (NADH:plastoquinone reductase (non-electrogenic)): Plastoquinol [u] + Nicotinamide adenine dinucleotide [chloroplast] = Plastoquinone [u] + H+ [chloroplast] + Nicotinamide adenine dinucleotide - reduced [chloroplast]
- BiGG NDHPQRcm (NADH:plastoquinone reductase (non-electrogenic)): Nicotinamide adenine dinucleotide [cytosol] + Plastoquinol [cm] = H+ [cytosol] + Nicotinamide adenine dinucleotide - reduced [cytosol] + Plastoquinone [cm]
- BiGG NDHPQRum (NADH:plastoquinone reductase (non-electrogenic)): Nicotinamide adenine dinucleotide [cytosol] + Plastoquinol [um] = H+ [cytosol] + Nicotinamide adenine dinucleotide - reduced [cytosol] + Plastoquinone [um]
